Organism: Francisella tularensis subsp. mediasiatica (strain FSC147)

Sub-pathway: sn-glycerol 3-phosphate from glycerol
Step 1 of 1: Glycerol kinase, gene glpK (FTM_0192), UniProt B2SF32, EC 2.7.1.30
  glycerol + ATP = sn-glycerol 3-phosphate + ADP + H(+) [RHEA:21644]
  Regulation: Inhibited by fructose 1,6-bisphosphate (FBP).
  Evidence for the pathway: by sequence model

Pathway: glycerol degradation via glycerol kinase pathway (polyol metabolism) in Francisella tularensis subsp. mediasiatica (strain FSC147).
